LPS biosynthesis and modification in iPAO1
Genome-scale metabolic modeling of responses to polymyxins in Pseudomonas aeruginosa. Yan Zhu, et al. Gigascience. 2018 Apr;7(4):giy021. PMC6333913, F2

LPS biosynthesis and modification in iPAO1. A) VANTED diagram showing the biosynthesis of different LPS molecules. B) LPS biosynthesis pathway; lipid A and LPS are indicated in the same color as in (A).
